(2R,3S,4S)-leucoanthocyanidin,2-oxoglutarate:oxygen oxidoreductase
KEGG reaction R11993

Equation
(2R,3S,4S)-Leucoanthocyanidin + 2-Oxoglutarate + Oxygen + H+ <=> Anthocyanidin with a 3-hydroxy group + Succinate + CO2 + 2 H2O

Compounds
- H2O (C00001, H2O)
- Oxygen (C00007, O2)
- CO2 (C00011, CO2)
- 2-Oxoglutarate (C00026, C5H6O5)
- Succinate (C00042, C4H6O4)
- H+ (C00080, H)
- Anthocyanidin with a 3-hydroxy group (C21381, C15H11O2)
- (2R,3S,4S)-Leucoanthocyanidin (C21418, C15H14O3)

Substrate-product pairs
- Anthocyanidin with a 3-hydroxy group / (2R,3S,4S)-Leucoanthocyanidin (RC01114)

Enzymes
- anthocyanidin synthase (EC 1.14.20.4)

Comment
- two-step reaction (see R11991+R11992)
